Organism: Homo sapiens
Source: OmniPath curated transcription factor targets

Targets, with the resources that list them (7):
- PIK3AP1 (phosphoinositide-3-kinase adaptor protein 1): CollecTRI, SIGNOR; PMID 23434502
- BIRC3 (baculoviral IAP repeat containing 3): CollecTRI, SIGNOR; PMID 23434502
- MGAM (maltase-glucoamylase): CollecTRI, SIGNOR; PMID 23434502
- ANKRD1 (ankyrin repeat domain 1): CollecTRI, SIGNOR; PMID 23434502
- INHBE (inhibin subunit beta E): CollecTRI, SIGNOR; PMID 23434502
- CLIC2 (CLIC family member 2): CollecTRI, SIGNOR; PMID 23434502
- DDIT3 (DNA damage inducible transcript 3): CollecTRI, SIGNOR; PMID 23434502

Transcription factor: ZNF804A (zinc finger protein 804A)
